Pathway: L-tryptophan biosynthesis
Organism: Escherichia coli O127:H6 (strain E2348/69 / EPEC)

Class: Amino-acid biosynthesis

Sub-pathway: L-tryptophan from chorismate
Step 5 of 5: Tryptophan synthase alpha chain, gene trpA (E2348C_1450), UniProt B7UR66, EC 4.2.1.20
  (1S,2R)-1-C-(indol-3-yl)glycerol 3-phosphate + L-serine = D-glyceraldehyde 3-phosphate + L-tryptophan + H2O [RHEA:10532]
  Function: The alpha subunit is responsible for the aldol cleavage of indoleglycerol phosphate to indole and glyceraldehyde 3-phosphate.
  Evidence for the pathway: by sequence model
Step 5 of 5: Tryptophan synthase beta chain, gene trpB (E2348C_1451), UniProt B7UR67, EC 4.2.1.20
  (1S,2R)-1-C-(indol-3-yl)glycerol 3-phosphate + L-serine = D-glyceraldehyde 3-phosphate + L-tryptophan + H2O [RHEA:10532]
  Cofactors: pyridoxal 5'-phosphate
  Function: The beta subunit is responsible for the synthesis of L-tryptophan from indole and L-serine.
  Evidence for the pathway: by sequence model
